# 3'-phosphoadenylyl-sulfate:heparosan-D-glucuronate N-sulfonotransferase
KEGG reaction R13047

[Equation]
3'-Phosphoadenylyl sulfate + Heparosan D-glucuronate <=> Adenosine 3',5'-bisphosphate + Heparosan-N-sulfate D-glucuronate

[Compounds]
3'-Phosphoadenylyl sulfate (C00053, C10H15N5O13P2S)
Adenosine 3',5'-bisphosphate (C00054, C10H15N5O10P2)
Heparosan-N-sulfate D-glucuronate (C04196, C12H19NO14SR2)
Heparosan D-glucuronate (C22551)

[Substrate-product pairs]
3'-Phosphoadenylyl sulfate / Adenosine 3',5'-bisphosphate (RC00007)
Heparosan-N-sulfate D-glucuronate / Heparosan D-glucuronate (RC00630)

[Enzymes]
[heparan sulfate]-glucosamine N-sulfotransferase (EC 2.8.2.8)

[Orthologs]
heparan sulfate N-deacetylase/N-sulfotransferase NDST1 (NDST1, K02576): human NDST1
heparan sulfate N-deacetylase/N-sulfotransferase NDST2 (NDST2, K02577): human NDST2
heparan sulfate N-deacetylase/N-sulfotransferase NDST3 (NDST3, K02578): human NDST3
heparan sulfate N-deacetylase/N-sulfotransferase NDST4 (NDST4, K02579): human NDST4

[References]
Humphries DE et al. Localization of human heparan glucosaminyl N-deacetylase/N-sulphotransferase to the trans-Golgi network. Biochem J 325 ( Pt 2):351-7 (1997) PMID:9230113
Missaghian P et al. A dominant negative splice variant of the heparan sulfate biosynthesis enzyme NDST1 reduces heparan sulfate sulfation. Glycobiology 32:518-528 (2022) PMID:35137078
